Kinetic measurements of one enzymatic reaction
Lactococcus lactis subsp. cremoris: membrane alanyl aminopeptidase (EC 3.4.11.2), pepN (P0C2T8). Source: A study of the substrate specificity of aminopeptidase N from Lactococcus lactis subsp. cremoris Wg2 (PMID 8579823).
  - forward direction; recombinant; pH 7.2, 36 °C; concentration(unknown compound) 6.667e-09 katal l^-1, concentration(Lys-Phe-Lys) 0 to 0.001 M, Km(Lys-Phe-Lys) 0.00057 M

Reaction: H2O + Lys-Phe-Lys <-> Lysine + Phe-Lys (SABIO-RK)